Pathway figure: Group I mGluRs in Therapy and Diagnosis of Parkinson’s Disease: Focus on mGluR5 Subtype
Paper: Group I mGluRs in Therapy and Diagnosis of Parkinson’s Disease: Focus on mGluR5 Subtype. Shofiul Azam, et al. Biomedicines. 2022 Apr;10(4):864. PMC9032558, F3
Text mining of the figure suggests these Homo sapiens genes: GRM5, RELA, SYT1, GORASP1, WNK1, TNF

Caption: Basic pathway of mGluR5 agonist in PD. Post activation of microglia by the presence of αS at the membrane inactivates membrane receptor mGluR5 and its downstream G-protein. Sequentially activated transcription factors NFκB p65 and TNFα enhance inflammatory cytokine release and induce neurodegeneration. Agonists such as CPHG could ameliorate this pathway by increasing mGluR5 expression via reducing lysosomal degradation, further downregulating related inflammatory signalling activation and subsequent inhibition of microglia-mediated inflammation to prevent neurotoxicity. Created with BioRender.com (accessed on 31 March 2022).
